Reaction: L-seryl-[acetyl-CoA carboxylase] (MNXM1090715) + ATP (MNXM3) = O-phospho-L-seryl-[acetyl-CoA carboxylase] (MNXM1090716) + ADP (MNXM40333)
Not balanced or not checked.
Compounds:
- L-seryl-[acetyl-CoA carboxylase] (MNXM1090715; rheaG:13722)
- ATP (MNXM3; chebi:30616), C10H12N5O13P3, charge -4, SMILES NC1=NC=NC2=C1N=CN2[C@@H]1O[C@H](COP(=O)([O-])OP(=O)([O-])OP(=O)([O-])[O-])[C@@H](O)[C@H]1O
- O-phospho-L-seryl-[acetyl-CoA carboxylase] (MNXM1090716; rheaG:13723)
- ADP (MNXM40333; chebi:456216), C10H12N5O10P2, charge -3, SMILES NC1=NC=NC2=C1N=CN2[C@@H]1O[C@H](COP(=O)([O-])OP(=O)([O-])[O-])[C@@H](O)[C@H]1O

The same reaction in each source database:
- Rhea: L-seryl-[acetyl-CoA carboxylase] + ATP = O-phospho-L-seryl-[acetyl-CoA carboxylase] + ADP + H(+)

Names: [hydroxymethylglutaryl-CoA reductase (NADPH)] kinase
EC numbers: 2.7.11.31 ([hydroxymethylglutaryl-CoA reductase (NADPH)] kinase)
Source identifiers: Rhea 20333
MetaNetX MNXR166086
